# (ManA6Me)11
KEGG glycan G10091

Properties:
* Mass: 2109.7
* Composition: (ManA6Me)11

Cross-references:
* CCSD
* GlyTouCan: G38811TD
* JCGGDB: JCGG-STR015159
